EC 1.1.1.183, geraniol dehydrogenase (SABIO-RK enzyme)
Other names: geraniol:NADP+ oxidoreductase
Class: Oxidoreductases > Acting on the CH-OH group of donors > With NAD(+) or NADP(+) as acceptor

Reactions measured:
- NADP+ + Geraniol <-> H+ + NADPH + Geranial
- NADP+ + Nerol <-> H+ + NADPH + cis-Citral
- H+ + NADPH + Cinnamaldehyde <-> NADP+ + Cinnamyl alcohol